Organism: Homo sapiens
Source: MitoCarta3.0 (Rath et al. 2021, PMID:33174596)

Members (6):
- MCU: (inner membrane)
- MCUB: (inner membrane)
- MICU1: (inner membrane)
- MICU2: (inner membrane)
- MICU3: (inner membrane)
- SMDT1 (single-pass membrane protein with aspartate rich tail 1): (inner membrane)

Mitochondrial pathway: Calcium uniporter
Parent terms: is a Small molecule transport
